Schematic showing the interference of Hepatitis C virus in the insulin signaling pathway
Hepatitis C virus infection and insulin resistance. Sandip K Bose, et al. World J Diabetes. 2014 Feb 15;5(1):52-58. PMC3932427, Figure 1

Schematic showing the interference of Hepatitis C virus in the insulin signaling pathway. Hepatitis C virus (HCV) core protein is known to up regulate Ser312 phosphorylation of insulin receptor substrate (IRS)-1 leading to degradation of IRS-1, the key molecule involved in propagation of insulin signal downstream from the insulin receptor (IR). HCV infection is also known to down regulate TSC1/TSC2 complex, resulting in subsequent upregulation of mTOR/S6K1 which leads to Ser1101 phosphorylation of IRS-1 and its subsequent degradation. A role of HCV mediated upregulation of SOCS3 and tumor necrosis factor-α (TNF-α) has also been proposed which leads to degradation and blocking of IRS-1 function. HCV also upregulates glucose 6 phosphatase (G6P), phosphoenolpyruvate carboxykinase 2 (PCK2) leading to increased glucose production, and down regulates glucose transporter (GLUT)-4, GLUT-2, leading to decreased glucose uptake by hepatocytes. Overall, these alterations lead to insulin resistance. mTOR: Mammalian target of rapamycin.

Possible Homo sapiens genes, matched automatically to the figure's text: SOCS3, MTOR, RHEB, TSC2, TSC1
